Treosulfan
KEGG compound C19557

Properties:
* Formula: C6H14O8S2
* Exact mass: 278.0130
* Mol weight: 278.31

Comment:
* Same as: D07253

Cross-references:
* CAS: 299-75-2
* PubChem: 124490229
